Tyrosyl-tRNA synthetase (tyrS, b1637, UniProt P0AGJ9); also called Tyrosine--tRNA ligase, TyrRS

Organism: Escherichia coli K-12 MG1655
EC: 6.1.1.1
Location: Cytoplasm
General function: Involved in nucleotide binding
Specific function: Catalyzes the attachment of tyrosine to tRNA(Tyr) in a two-step reaction:tyrosine is first activated by ATP to form Tyr- AMP and then transferred to the acceptor end of tRNA(Tyr)

Reactions
Adenosine triphosphate + tRNA(Tyr) + L-Tyrosine <=> Adenosine monophosphate + Pyrophosphate + L-Tyrosyl-tRNA(Tyr)
Adenosine triphosphate + L-Tyrosine + tRNA(Tyr) <=> Adenosine monophosphate + Pyrophosphate + L-Tyrosyl-tRNA(Tyr)
L-Tyrosine + Adenosine triphosphate + Hydrogen ion + tRNA(Tyr) => Adenosine monophosphate + Pyrophosphate + L-tyrosyl-tRNA(Tyr)
Adenosine triphosphate + L-Tyrosine + tRNA(Tyr) => Adenosine monophosphate + Pyrophosphate + L-tyrosyl-tRNA(Tyr)

Metabolites
Adenosine monophosphate; Adenosine triphosphate; Hydrogen ion; L-Tyrosine; L-Tyrosyl-tRNA(Tyr); Pyrophosphate; tRNA(Tyr)

Gene Ontology
Component: cell part; cytoplasm; intracellular part
Function: adenyl nucleotide binding; adenyl ribonucleotide binding; aminoacyl-tRNA ligase activity; ATP binding; binding; catalytic activity; ligase activity; ligase activity, forming aminoacyl-tRNA and related compounds; ligase activity, forming carbon-oxygen bonds; nucleic acid binding; nucleoside binding; nucleotide binding; purine nucleoside binding; RNA binding; tyrosine-tRNA ligase activity
Process: biosynthetic process; cellular macromolecule biosynthetic process; cellular macromolecule metabolic process; macromolecule biosynthetic process; macromolecule metabolic process; metabolic process; ncRNA metabolic process; RNA metabolic process; translation; tRNA aminoacylation; tRNA aminoacylation for protein translation; tRNA metabolic process; tyrosyl-tRNA aminoacylation

References
PMID 9097039, PMID 6761148, PMID 9278503, PMID 16738553, PMID 15671170, PMID 15663931, PMID 1356963, PMID 18723842